GAPDH (Homo sapiens): relations recorded in Recon X
The pairs below are inferred automatically from reactions and complexes. Any citations are for those, not for the pair itself.

GAPDH catalyses a step that follows the step catalysed by ALDOB [PMID 183598, 2469152, 2793178, 3170585, 3355497, 6696436 and 7 more]; ALDOC [PMID 183598, 2793178, 3170585, 3355497, 4982047, 6696436 and 7 more]; BPGM [PMID 10714828, 15949708, 17052986]; MIA3 [PMID 10714828]; PGAM1 [PMID 10714828, 15949708, 17052986]; PGK1 [PMID 3170585, 10714828, 18463139]; PGK2 [PMID 3170585, 3453121, 10714828]; TALDO1 [PMID 10714828]; TKT [PMID 183598, 2793178, 3170585, 7144574, 8419340, 9357955 and 3 more]; TKTL2 [PMID 3170585, 10714828].
GAPDH catalyses a step that precedes the step catalysed by ACYP1 [PMID 3039264, 7796909, 10714828]; ACYP2 [PMID 3039264, 7796909, 10714828]; ALDOB [PMID 2469152, 3170585, 6765112, 10714828, 12626877]; ALDOC [PMID 3170585, 4982047, 6765112, 10714828, 12626877]; BPGM [PMID 183598, 2793178, 3170585, 4555506, 5687724, 7144574 and 6 more]; MIA3 [PMID 10714828]; PGAM1 [PMID 2543188, 3170585, 10714828, 15949708, 17052986]; PGK1 [PMID 183598, 1278465, 2793178, 3170585, 3453121, 5009693 and 7 more]; PGK2 [PMID 183598, 1278465, 2793178, 3170585, 3453121, 5009693 and 6 more]; RWDD2A [PMID 3039264, 7796909, 10714828]; TALDO1 [PMID 3170585, 10714828, 11283793]; TKT [PMID 10714828]; TKTL2 [PMID 10714828].
GAPDH controls consumption of 3-phosphonato-D-glyceroyl phosphate(4-) [PMID 3170585, 10714828]; glyceraldehyde 3-phosphate(2-) [PMID 10714828].
GAPDH controls production of 3-phosphonato-D-glyceroyl phosphate(4-) [PMID 183598, 2793178, 3170585, 7144574, 10714828, 18910716 and 1 more]; glyceraldehyde 3-phosphate(2-) [PMID 10714828].